galactose catabolic process via UDP-galactose (Leloir pathway) (GO:0033499) (usually silenced)
GO-CAM causal activity model. Organism: Schizosaccharomyces pombe.

Activities:
1. galactokinase activity, enabled by gal1 [biological aspect of ancestor: GO_REF:0000033]
   D-galactose (located in cytosol) => alpha-D-galactose 1-phosphate (located in cytosol)
   occurs in: cytosol [PMID 16823372]
   part of: beta-D-galactose catabolic process via UDP-galactose, Leloir pathway [GO_REF:0000033]

2. UDP-glucose:hexose-1-phosphate uridylyltransferase activity, enabled by gal7 [biological aspect of ancestor, mutant phenotype: GO_REF:0000033, PMID 19942659]
   alpha-D-galactose 1-phosphate (located in cytosol) + UDP-alpha-D-glucose(2-) (located in cytosol) => alpha-D-glucose 1-phosphate (located in cytosol) + UDP-alpha-D-galactose(2-) (located in cytosol) [GO_REF:0000033, PMID 19942659]
   occurs in: cytosol [PMID 16823372]
   part of: beta-D-galactose catabolic process via UDP-galactose, Leloir pathway [GO_REF:0000033]

3. phosphoglucomutase activity, enabled by pgm1 [biological aspect of ancestor: GO_REF:0000033]
   alpha-D-glucose 1-phosphate (located in cytosol) => alpha-D-glucose 6-phosphate(2-) (located in cytosol) [GO_REF:0000033]
   occurs in: cytosol [PMID 16823372]
   part of: beta-D-galactose catabolic process via UDP-galactose, Leloir pathway [GO_REF:0000111]

4. galactose transmembrane transporter activity, enabled by ght2 [experimental: PMID 23254763]
   D-galactose (located in extracellular region) => D-galactose (located in cytosol) [PMID 23254763]
   occurs in: plasma membrane [GO_REF:0000033, PMID 25411338]
   part of: galactose import across plasma membrane [PMID 23254763]

5. UDP-glucose 4-epimerase activity, enabled by gal10 [sequence orthology: GO_REF:0000024]
   UDP-alpha-D-galactose(2-) (located in cytosol) => UDP-alpha-D-glucose(2-) (located in cytosol) [GO_REF:0000024]
   occurs in: cytosol [GO_REF:0000033]
   part of: beta-D-galactose catabolic process via UDP-galactose, Leloir pathway [GO_REF:0000033]

6. UDP-glucose 4-epimerase activity, enabled by uge1 [biological aspect of ancestor, mutant phenotype: GO_REF:0000033, PMID 19942659]
   UDP-alpha-D-galactose(2-) (located in cytosol) => UDP-alpha-D-glucose(2-) (located in cytosol)
   occurs in: cytosol [GO_REF:0000033]
   part of: beta-D-galactose catabolic process via UDP-galactose, Leloir pathway [GO_REF:0000033]

Gene products: gal1, gal10, gal7, ght2, pgm1, uge1